SLC25A10: innate immunity interactions
Curated in InnateDB. Organism: Homo sapiens.

- ADRB2 physically associates with SLC25A10 (physical association). coimmunoprecipitation, epithelial cell, embryonic kidney cell line, PMID 23798571
- RNF2 (RING1B) physically associates with SLC25A10 (physical association). anti bait coimmunoprecipitation, epithelial cell, prostate gland, PMID 24457600